A pathway in Mus musculus.

Steps of the pathway (the order is not curated; it follows the arrows of the diagram):
1. CPT1 (Cpt1a) binds Acetyl-CoA
2. CPT1 (Cpt1a) binds Acetylcarnitine
3. CPT1 (Cpt1a) -| Malonyl-CoA
4. CPT1 (Cpt1a) binds Carnitine
5. CPT1 (Cpt1a) binds CoASH
6. CACT (Slc25a29) binds Acetylcarnitine
7. CACT (Slc25a29) binds Carnitine
8. CACT (Slc25a29) binds Acylcarnitine
9. CPT2 binds Co-ASH
10. CPT2 binds Carnitine
11. CPT2 binds Acylcarnitine
12. CPT2 binds Acyl-CoA
13. LCAD (Acadl) binds Acyl-CoA
14. LCAD (Acadl) binds Enoyl CoA (Echs1)
15. MCAD (Acadm) binds Acyl-CoA
16. MCAD (Acadm) binds Enoyl CoA (Echs1)
17. SCAD (Acads) binds Acyl-CoA
18. SCAD (Acads) binds Enoyl CoA (Echs1)
19. VLCAD (Acadvl) binds Acyl-CoA
20. VLCAD (Acadvl) binds FAD+
21. VLCAD (Acadvl) binds FADH2
22. VLCAD (Acadvl) binds Enoyl CoA (Echs1)
23. Crotonase (Echs1) binds Enoyl CoA (Echs1)
24. Crotonase (Echs1) binds H₂O
25. Crotonase (Echs1) binds Hydroxyacyl CoA (Hadh)
26. MTP (Mttp) binds Enoyl CoA (Echs1)
27. MTP (Mttp) binds Hydroxyacyl CoA (Hadh)
28. MCKAT binds Acyl-CoA
29. MCKAT binds Acetyl-CoA
30. MCKAT binds Co-ASH
31. MCKAT binds Ketoacyl CoA (Acaa2)
32. MTP (Mttp) binds NAD+
33. MTP (Mttp) binds NADH+H+
34. MTP (Mttp) binds Ketoacyl CoA (Acaa2)
35. M/SCHAD (Hadh) binds Hydroxyacyl CoA (Hadh)
36. M/SCHAD (Hadh) binds NAD-
37. M/SCHAD (Hadh) binds NADH+H-
38. M/SCHAD (Hadh) binds Ketoacyl CoA (Acaa2)
39. MTP (Mttp) binds Acyl-CoA
40. MTP (Mttp) binds Acetyl-CoA
41. MTP (Mttp) binds Co-ASH

Gene products (11): Hadh, Echs1, Acadvl, Acads, Acadl, Acaa2, Mttp, Acadm, Cpt2, Cpt1a, Slc25a29

Small molecules: NADH+H-, FAD+, Malonyl-CoA, Acetyl-CoA, NAD-, Acyl-CoA, H₂O, CoASH, Acetylcarnitine, FADH2, Carnitine, Acylcarnitine, Co-ASH, NAD+, NADH+H+

This is the pathway: Fatty acid oxidation
Mus musculus pathway, WikiPathways WP2318
Classified as: classic metabolic pathway; fatty acid degradation pathway

Literature for components:
- LCAD (Acadl): PMID 1015826
References:
- Hall CL et al. (1976) Acyl coenzyme A dehydrogenases and electron-transferring flavoprotein from beef hart mitochondria. Arch Biochem Biophys. PMID 1015826